Organism: Mus musculus
Source: miRTarBase
Content: experimentally tested microRNA to target interactions; genes are those of the organism named

Weak evidence from HITS-CLIP, PMID 19536157 (1):
Pms2

Weak evidence from HITS-CLIP, PMID 21258322 (14):
Agtrap, Cd33, Ebna1bp2, Edem3, Gaa, Msl1, Otol1, Ralgapa2, Rs1, Sfn, Sh2d4a, Ubn2, Ulk1, Zfp459

Weak evidence from HITS-CLIP, PMID 23142080 (2):
Plekhf2, Ppara

microRNA: mmu-miR-3064-3p
